LINC01124 (Homo sapiens): relations recorded in Comparative Toxicogenomics Database

LINC01124 is affected by 4,4'-sulfonyldiphenol [PMID 31601247]; benzo[a]pyrene [PMID 27901495]; bisphenol A [PMID 31601247]; butanal [PMID 26079696].